Organism: Homo sapiens
Category: Drug Action

Compounds and other labels in the diagram:
Telaprevir

Pathway: Telaprevir Drug Metabolism Action Pathway (PW145645)